Organism: not recorded

Reactions catalysed
L-Methionine + oxidized thioredoxin  => Methionine sulfoxide + reduced thioredoxin

Enzyme or complex: Methionine-R-sulfoxide reductase B3 (Methionine sulfoxide reductase B3, MSRB3, UniProt E1BMD3)